Overlaps between IDA and innate immunity signalling pathways
Abscission zones: cellular interfaces for the programmed separation of organs. Véronique Pautot, et al. Ann Bot. 2025 Jul;136(1). PMC12401889, F6

Overlaps between IDA and innate immunity signalling pathways. (Left) When mIDA binds, a complex between HAE/HSL2 and its co-receptor BAK1 (and other SERKs) is formed. BSKs are phosphorylated to initiate signal transduction, including ROS production, a Ca2+ burst and the induction of an MAPK cascade. These signals lead to abscission and the induction of pathogen defence genes associated with innate immunity. (Right) When flg22 binds, a complex between FLS2 and its co-receptor, BAK1, is formed. BSKs are phosphorylated, initiating the same signalling events and resulting in an innate immunity response

Possible Homo sapiens genes, matched automatically to the figure's text: BAK1, MAPK3, MAPK6
